iCstr1054FB23 (BioModels MODEL2304270001): Starch and sucrose metabolism
Organism: Corynebacterium striatum
10 reactions and 8 genes.

1. Beta-fructofuranosidase (FFSD), EC 3.2.1.26
   H2O + Sucrose 6-phosphate -> D-Fructose + D-Glucose 6-phosphate  (default)
   Genes: I6I11_11455
   KEGG R03921; MetaNetX MNXR99590

2. Glucose-6-phosphate phosphatase (G6PP), EC 3.1.3.58, 3.1.3.9
   D-Glucose 6-phosphate + H2O -> D-Glucose + Phosphate  (default)
   Genes: I6I11_03390
   Rhea 16689, 16690; KEGG R00303; MetaNetX MNXR99912

3. Hexokinase (D-glucose:ATP) (HEX1), EC 2.7.1.1, 2.7.1.2
   ATP + D-Glucose -> ADP + D-Glucose 6-phosphate + H+  (default)
   Genes: I6I11_03390 or I6I11_04775
   Rhea 17825, 17826; KEGG R00299; MetaNetX MNXR100612

4. Maltose 6  phosphate glucosidase (MAL6PG), EC 3.2.1.122
   H2O + Maltose 6'-phosphate <-> D-Glucose 6-phosphate + D-Glucose  (default)
   Rhea 20421, 20422; KEGG R00838, R06115; MetaNetX MNXR101336

5. Phosphoglucomutase (PGMT), EC 5.4.2.2, 5.4.2.5, 5.4.2.8
   D-Glucose 1-phosphate <-> D-Glucose 6-phosphate  (default)
   Genes: I6I11_02435 or I6I11_06480
   KEGG R08639; MetaNetX MNXR102548

6. Maltose trehalose isomerase (MTI), EC 5.4.99.16
   Trehalose <-> Maltose  (default)
   Genes: I6I11_12400
   Rhea 15145, 15146; KEGG R01557, R06218; MetaNetX MNXR101757

7. Sucrose hydrolyzing enzyme (SUCR), EC 2.4.1.10, 2.4.1.4, 2.4.1.9, 3.2.1.10, 3.2.1.20, 3.2.1.26, 3.2.1.48
   H2O + Sucrose -> D-Fructose + D-Glucose  (default)
   Genes: I6I11_11455
   KEGG R00801, R06087; MetaNetX MNXR104638

8. ADPglucose diphosphatase (ADPGLC), EC 3.6.1.13, 3.6.1.21, 3.6.1.9
   ADPglucose + H2O -> AMP + D-Glucose 1-phosphate + 2 H+  (default)
   KEGG R00951; MetaNetX MNXR95478

9. UTP-glucose-1-phosphate uridylyltransferase (irreversible) (GALUi), EC 2.7.7.64, 2.7.7.9
   D-Glucose 1-phosphate + H+ + UTP -> Diphosphate + UDPglucose  (default)
   Genes: I6I11_00150
   Rhea 19889, 19890; KEGG R00289; MetaNetX MNXR143121

10. Glucose-1-phosphate adenylyltransferase (GLGC), EC 2.7.7.27
   ATP + D-Glucose 1-phosphate + H+ -> ADPglucose + Diphosphate  (default)
   Genes: I6I11_01055
   Rhea 12120, 12121; KEGG R00948; MetaNetX MNXR100243